ITGB5: innate immunity interactions
Curated in InnateDB. Organism: Homo sapiens.

CD23 forms a complex with ITGAV :: ITGB5 (complex assembly). surface plasmon resonance, PMID 17540777
FCER2 physically associates with ITGB5 (physical association). affinity chromatography technology, lymphoma cell line, PMID 17540777
TLN1 physically associates with ITGB5 (physical association). anti bait coimmunoprecipitation, smooth muscle cell, aorta smooth muscle cell line, PMID 22025551